Relations of Homo sapiens DLG3 in PhosphoSitePlus, through Pathway Commons

DLG3 has its phosphorylation controlled by CSNK2A1 [PMID 27251275, 29282697]; CSNK2B [PMID 27251275, 29282697].